Organism: Homo sapiens
Source: OmniPath curated transcription factor targets

Targets, with the resources that list them (1):
- TP53AIP1 (tumor protein p53 regulated apoptosis inducing protein 1): KEGG

Transcription factor: BBC3 (BCL2 binding component 3)
